OR5D14 (olfactory receptor, family 5, subfamily D, member 14)
Signalling relations curated in SPIKE. Organism: Homo sapiens.

- Member of: Olfactory receptors-F5 (family)